Regulated entity: IL22
Type: protein
Organism: Homo sapiens
Identifier: Q9GZX6
Protein name: Interleukin-22

Curated causal relations that act on it:
IL22RA2 (Interleukin-22 receptor subunit alpha-2) up-regulates IL22 by binding.
  Evidence (PMID 11390453; Homo sapiens): Il-22 mediates inflammation and binds class ii cytokine receptor heterodimers il-22 ra1/crf2-4.